Kinetic measurements of one enzymatic reaction
Canis familiaris: aminomethyltransferase (EC 1.4.4.2 1.8.1.4 2.1.2.10), DLD (P49819), AMT (Q9TSZ7), DLD (P49819). Source: Flux of the L-serine metabolism in rabbit, human, and dog livers. Substantial contributions of both mitochondrial and peroxisomal serine:pyruvate/alanine:glyoxylate aminotransferase (PMID 10347152).
  - forward direction; tissue liver; pH 7.4, 37 °C; Km(Glycine) 0.003 to 0.0045 M
Homo sapiens: aminomethyltransferase (EC 1.4.4.2 1.8.1.4 2.1.2.10), GLDC (P23378), AMT (P48728), GCSH (P23434), DLD (P09622), DLD (P09622). Source: Flux of the L-serine metabolism in rabbit, human, and dog livers. Substantial contributions of both mitochondrial and peroxisomal serine:pyruvate/alanine:glyoxylate aminotransferase (PMID 10347152).
  - forward direction; tissue liver; pH 7.4, 37 °C; Km(Glycine) 0.003 to 0.0045 M
Oryctolagus cuniculus: aminomethyltransferase (EC 1.4.4.2 1.8.1.4 2.1.2.10), GCSH (Q9N121). Source: Flux of the L-serine metabolism in rabbit, human, and dog livers. Substantial contributions of both mitochondrial and peroxisomal serine:pyruvate/alanine:glyoxylate aminotransferase (PMID 10347152).
  - forward direction; tissue liver; pH 7.4, 37 °C; Km(Glycine) 0.003 to 0.0045 M
Pisum sativum: dihydrolipoyl dehydrogenase (EC 1.4.4.2 2.1.2.10 1.8.1.4), GDCSP (P26969), GDCST (P49364), LPD (P31023), GDCSP (P26969), GDCSH (P16048). Source: Glycine decarboxylase multienzyme complex. Purification and partial characterization from pea leaf mitochondria (PMID 3080433).
  - forward direction; tissue leaf; cofactor H protein; pH 7, 25 °C; concentration(5,6,7,8-Tetrahydrofolate) 0.0005 M, concentration(Glycine) 0.01 M, concentration(H protein) 1e-06 to 1.3e-05 M, concentration(unknown compound) 0.2 mg/ml, concentration(NAD+) 0.001 M, Km(H protein) 2.2e-06 M
Pisum sativum: aminomethyltransferase (EC 2.1.2.10). Source: Comparison of the Kinetic Behavior toward Pyridine Nucleotides of NAD-Linked Dehydrogenases from Plant Mitochondria (PMID 16667685).
  - forward direction; tissue leaf; rate law Competitive product inhibition; pH 7.2, 25 °C; concentration(Glycine) 0.02 M, concentration(5,6,7,8-Tetrahydrofolate) 0.00035 M, Ki(NADH) 1.5e-05 ± 5e-06 M, concentration(NAD+) 5e-05 to 0.00075 M, Km(NAD+) 7.5e-05 ± 1e-05 M, concentration(NADH) 0 to 0.00014 M
Rattus norvegicus: aminomethyltransferase (EC 1.4.4.2 1.8.1.4 2.1.2.10), Gcsh (Q5I0P2), Dld (Q6P6R2), Amt (Q5XI85), Dld (Q6P6R2). Source: Flux of the L-serine metabolism in rabbit, human, and dog livers. Substantial contributions of both mitochondrial and peroxisomal serine:pyruvate/alanine:glyoxylate aminotransferase (PMID 10347152).
  - forward direction; tissue liver; pH 7.4, 37 °C; Km(Glycine) 0.003 to 0.0045 M

Reaction: NAD+ + Glycine + 5,6,7,8-Tetrahydrofolate <-> NADH + H+ + CO2 + NH3 + 5,10-Methylenetetrahydrofolate (SABIO-RK)